Reaction: NADP+ + Androst-5-ene-3beta,17beta-diol <-> H+ + NADPH + 3beta-Hydroxyandrost-5-en-17-one (SABIO-RK)

Rattus norvegicus: estradiol 17beta-dehydrogenase (EC 1.1.1.62), Akr1c1 (Q3MHS3). Source: Molecular cloning of a novel type of rat cytoplasmic 17beta-hydroxysteroid dehydrogenase distinct from the type 5 isozyme (PMID 16788056).
  - 3beta-Hydroxyandrost-5-en-17-one + NADPH + H+ => NADP+ + Androst-5-ene-3beta,17beta-diol; tissue liver; rate law Michaelis-Menten; recombinant; pH 7.4, 25 °C; Km(3beta-Hydroxyandrost-5-en-17-one) 1.1e-05 M, concentration(NADPH) 0.0001 M, kcat/Km(3beta-Hydroxyandrost-5-en-17-one) 7500 M^-1 s^-1, kcat 0.08333 s^-1